Reaction: D-Glucose + Tetrabromo-1,4-benzoquinone <-> 2-Dehydro-D-glucose + Tetrabromohydroquinone (SABIO-RK)

Trametes ochracea: pyranose oxidase (EC 1.1.3.10), p2o (Q7ZA32). Source: Purification and characterization of pyranose oxidase from the white rot fungus Trametes multicolor (PMID 11472941).
  Tetrabromo-1,4-benzoquinone + D-Glucose => 2-Dehydro-D-glucose + Tetrabromohydroquinone; tissue mycelium; rate law Michaelis-Menten; recombinant; pH 6.5, 30 °C; concentration(D-Glucose) 0.1 M, kcat/Km(Tetrabromo-1,4-benzoquinone) 3.1e+06 M^-1 s^-1, kcat 280 s^-1, Km(Tetrabromo-1,4-benzoquinone) 9e-05 M, Vmax 0.00105 mol s^-1 g^-1